Organophosphorus Compounds
Musca domestica, Comparative Toxicogenomics Database, MeSH D009943

Interactions in context:
- ALPHA-EST7 protein mutant form results in decreased susceptibility to Organophosphorus Compounds (PMID 10451921)
- ALPHA-EST7 protein results in increased hydrolysis of Organophosphorus Compounds (PMID 10451921)
